Sensory perception of sour taste

Organism: Homo sapiens
Source: Reactome R-HSA-9729555; GO: sensory perception of taste (GO:0050909)

Part of: Sensory perception of taste

The sour taste channel OTOP1 is located in type III taste bud cells where it transports H+ ions from the extracellular region into the cytosol (reviewed in Liman and Kinnamon 2021). Organic acids such as acetic acid and citric acid are believed to also enter type III taste bud cells by passive diffusion of the protonated (uncharged) form of the acid across the plasma membrane. The increase in cytosolic H+ ions inhibits the KCNJ2 potassium channel and may also open unidentified sodium channels to further depolarize the cell. The resulting depolarization is adequate to generate an action potential which eventually results in release of the neurotransmitters serotonin (5-HT) and gamma-butyric acid (GABA) (inferred from mouse type III cells in Huang et al. 2005, Huang et al. 2009, Huang et al. 2011). Mice lacking both P2x2 and P2x3 ATP receptors do not produce nerve activity in response to sour tastants so ATP may play a role in transmission of sour taste (Eddy et al. 2009).
PMID: 33709046, 19890001, 15673664, 22028776

Steps (the source gives no order):

(1) OTOP1 transports H+ from the extracellular region to the cytosol
In the presence of extracellular acids, the OTOP1 channel passively transports H+ ions along the concentration gradient from the extracellular region to the cytosol (inferred from the mouse homolog). OTOP1 is expressed in type III taste cells where it is responsible for activating depolarization in response to sour (acidic) compounds.
Reaction: H+ [extracellular region] => H+ [cytosol]
Enzyme or catalyst: OTOP1 [plasma membrane], proton channel activity
PMID: 29371428

(2) Protonated weak acid translocates across the plasma membrane
Protonated weak acids such as acetic acid and citric acid are uncharged and are therefore able to diffuse across lipid membranes according to the concentration gradient (Wolosin and Ginsburg 1975, Walter et al. 1982, Walter and Gutknecht 1984, Xiang and Anderson 1998, Grime et al. 2008, Li et al. 2011, Hannesschlaeger et al. 2019). Passive diffusion of weak acids into type III taste cells contributes to sour taste (inferred from rat taste cells).
Reaction: weak acid [extracellular region] => weak acid [cytosol]
Where:
  weak acid = any of Citrate, CH3COOH
  CH3COOH = acetic acid
PMID: 30781892, 21806938, 7097246, 18787114, 237547, 9826590, 6699907

(3) KCNJ2 (KIR2.1) transports K+ from the extracellular region to the cytosol
The KCNJ2 inward rectifying potassium channel preferentially transports K+ ions from the extracellular region to the cytosol (inferred from the mouse homolog). In type III taste cells, the increase in cytosolic H+ caused by acidic compounds inhibits the activity of KCNJ2 (inferred from mouse homologs in Ye et al. 2016).
Reaction: K+ [extracellular region] => K+ [cytosol]
Enzyme or catalyst: KCNJ2 [plasma membrane], inward rectifier potassium channel activity
Inhibitors (-): H+ [cytosol]

Members (2): KCNJ2, OTOP1